Possible Homo sapiens genes, matched automatically to the figure's text: BAD, CASP9, FHIT, POLK

Caption: Panel 1: in LUAD, cells progress from alveolar and bronchiolar epithelial cells to premalignant atypical adenomatous hyperplasia to primary adenocarcinoma to metastatic adenocarcinoma. In LUSC cells progress from bronchial epithelial cells to bronchial dysplasia, to primary squamous cell carcinoma to metastatic carcinoma. Panel 2: cytoplasmic signal transduction in NSCLC. Oncogenes and tumour suppressor genes interact with multiple pathways including Ras, ErbB, MAPK, PI3K-Akt, Calcium signaling pathway. This leads to proliferation, altered apoptosis, cell survival. Panel 3: within the nucleus, transcriptional activation, p53 signaling leads to tumor progression, G1/S cell cycle progression, uncontrolled proliferation, increased survival, genomic instability. Reproduced with permission from KEGG (39,40). KEGG, Kyoto Encyclopedia of Genes and Genomes; LUAD, lung adenocarcinoma; LUSC, lung squamous cell carcinoma
Paper: Tumor cell plasticity in non-small cell lung cancer: the role of microRNA and implications for diagnosis, prognosis and treatment. Iyare Izevbaye, et al. Transl Cancer Res. 2026 Apr 28;15(4). PMC13190663, F2
Pathway figure: Panel 1: in LUAD, cells progress from alveolar and bronchiolar epithelial cells to premalignant atypical adenomatous hyperplasia to primary adenocarcinoma to metastatic adenocarcinoma
